CNPY2 (canopy 2 homolog (zebrafish))
Signalling relations curated in SPIKE. Organism: Homo sapiens.

Interacts with: IKBKE (Y2H) [PMID 17145710, 17353931]; PINX1 (IP) [PMID 17353931]; TNIK (Y2H) [PMID 17145710]